MNXR207241: reaction in the MetaNetX namespace

Reaction: hydrogencarbonate (MNXM1094693) [side 1] + S-Glutathionyl-Ethacrynic-Acid (MNXM1372797) [side 1] + ursodeoxycholate (MNXM728837) [side 2] = hydrogencarbonate (MNXM1094693) [side 2] + S-Glutathionyl-Ethacrynic-Acid (MNXM1372797) [side 2] + ursodeoxycholate (MNXM728837) [side 1]
Mass and charge balanced. Transport between compartments.
Compounds:
- hydrogencarbonate (MNXM1094693; chebi:17544), CHO3, charge -1, SMILES [H]OC(=O)[O-]
- S-Glutathionyl-Ethacrynic-Acid (MNXM1372797; vmhM:HC02201), C23H25Cl2N3O9S, charge -1, SMILES C=C(CC)C(=O)C1=C(Cl)C(Cl)=C(OCC(=O)SC[C@H](N=C([O-])CCC(N)C([O])=O)C(O)=NCC(=O)O)C=C1
- ursodeoxycholate (MNXM728837; chebi:78604), C24H39O4, charge -1, SMILES C[C@H](CCC(=O)[O-])[C@H]1CC[C@H]2[C@@H]3[C@@H](O)C[C@@H]4C[C@H](O)CC[C@]4(C)[C@H]3CC[C@]12C

The same reaction in each source database:
- VMH r2177: Bicarbonate [cytosol] + S-Glutathionyl-Ethacrynic-Acid [cytosol] + Ursodiol [extracellular] => Bicarbonate [extracellular] + S-Glutathionyl-Ethacrynic-Acid [extracellular] + Ursodiol [cytosol]
